Myo-inositol biosynthesis

Organism: Oryza sativa
Source: Plant Reactome R-OSA-1119378; GO: inositol biosynthetic process (GO:0006021)

myo-inositol biosynthesis
Developed by Gramene.org

Part of: Secondary metabolism

Steps in order:

Step 1: Conversion of Glu-6P into Inositol-3P
Glc6P => I3P
Compartment: cytosol
Catalyst: MIPS1 (RINO1), inositol-3-phosphate synthase activity (EC 5.5.1.4)
Beta-D-glucose-6-phosphate is converted to to D-myo-inositol (3)-monophosphate by inositol-3-phosphate synthase.
Where:
  Glc6P = D-glucopyranose 6-phosphate
  I3P = 1D-myo-inositol 3-phosphate
Evidence (PubMed): 17961936, 29327163
Followed by: step 2
Leads on, in another pathway, to: Conversion of Inositol-3P into InsP2 (in Phytic acid biosynthesis (lipid-independent))

Step 2: Myo-inositol-1(or 4)-monophosphatase
I3P + H2O => myo-inositol + Pi
Compartment: cytosol
D-myo-inositol (3)-monophosphate is converted to myo-inositol by an unknown gene product.

Participating genes (1): RINO1